Relations of Homo sapiens KCNQ2 in Comparative Toxicogenomics Database, through Pathway Commons
This database curates links between chemicals and genes. Its gene-to-gene pairs are inferred by rule, often only because both genes are linked to the same chemical, so the cited papers may not show a direct effect.

KCNQ2 has its expression controlled by NOG [PMID 27188386]; TP53 [PMID 15016801].
KCNQ2 has its state changed by AQP7 [PMID 11972053, 32406909]; AQP9 [PMID 11972053, 19341753, 32406909]; AS3MT [PMID 28537708, 32406909]; CTSL [PMID 23968587, 32406909]; GSTO1 [PMID 16930657, 32406909]; PNP [PMID 12928150, 19248796, 32406909]; SLCO1B1 [PMID 16479312, 32406909].
KCNQ2 is affected by 2-methylcholine [PMID 21179406]; 5-fluorouracil; Aflatoxin B2 alpha [PMID 30157460]; Arsenic [PMID 25304211]; Bisphenol B [PMID 32387340]; CGP 52608 [PMID 28238834]; acrylamide [PMID 16904708]; all-trans-retinoic acid [PMID 21934132]; aristolochic acid A [PMID 33212167]; arsenite(3-) [PMID 23974009, 32406909]; astemizole [PMID 12147327]; benzimidazoles [PMID 21723881]; benzo[a]pyrene [PMID 27901495, 30157460]; cadmium dichloride [PMID 12160620]; cypermethrin [PMID 36063984]; dorsomorphin [PMID 27188386]; ezogabine [PMID 26627826]; histamine [PMID 12147327]; mercury dibromide [PMID 26272509, 27188386]; methotrexate [PMID 24449571]; paracetamol [PMID 22230336]; phenylmercury acetate [PMID 26272509, 27188386]; sodium arsenite [PMID 17879257]; thifluzamide [PMID 33512557]; valproic acid [PMID 25979313, 29154799].
KCNQ2 is in a complex with G3BP1; KCNQ3 [PMID 10781098]; RORA.